Text mining of the figure suggests these Homo sapiens genes: SMAD2, SMAD6, SMAD3, SMAD4, SMAD7

Caption: The TGF-β1–Smad pathway. (1) Initiation of the pathway begins after TGF-β1 is up-regulated by angiotensin II. (2) Once in the extracellular space, TGF-β1 binds to a dimerized receptor, consisting of TGF-β1receptor 1 (TGF-β1R1) and TGF-β1 receptor 2 (TGF-β1R2), found on the surface of fibroblasts and myofibroblasts. (3) Ligand-receptor binding results in the phosphorylation of Smad2. Smad6, an inhibitory protein in the Smad family, impedes this phosphorylation. (4) Once phosphorylated, Smad2 combines with Smad 3 and Smad 4 to form a Smad complex that translocates across the nuclear membrane. Smad7, another inhibitory Smad protein, interrupts Smad complex formation. (5) Within the nucleus, the Smad complex binds to Smad-binding elements found in the regulatory regions of genes encoding extracellular matrix proteins. This final step promotes the expression of collagen type I and type III in the heart and results in fibrosis.
Paper: Fibrosis in heart disease: understanding the role of transforming growth factor-β1 in cardiomyopathy, valvular disease and arrhythmia. Razi Khan, et al. Immunology. 2006 May;118(1):10-24. PMC1782267, F1
Pathway figure: TGFB1–Smad pathway
